L-kynurenine degradation in Bacillus anthracis

Class: Amino-acid degradation

Sub-pathway: L-alanine and anthranilate from L-kynurenine
Step 1 of 1: Kynureninase, gene kynU (BA_2753), UniProt Q81PP8, EC 3.7.1.3
  L-kynurenine + H2O = anthranilate + L-alanine + H(+) [RHEA:16813]
  3-hydroxy-L-kynurenine + H2O = 3-hydroxyanthranilate + L-alanine + H(+) [RHEA:25143]
  Cofactors: pyridoxal 5'-phosphate
  Function: Catalyzes the cleavage of L-kynurenine (L-Kyn) and L-3-hydroxykynurenine (L-3OHKyn) into anthranilic acid (AA) and 3-hydroxyanthranilic acid (3-OHAA), respectively.
  Evidence for the pathway: by sequence model
